Glycine biosynthesis in Nitratidesulfovibrio vulgaris (strain DP4) (Desulfovibrio vulgaris)

Class: Amino-acid biosynthesis

Sub-pathway: glycine from L-serine
Step 1 of 1: Serine hydroxymethyltransferase, gene glyA (Dvul_1854), UniProt A1VEK5, EC 2.1.2.1
  (6R)-5,10-methylene-5,6,7,8-tetrahydrofolate + glycine + H2O = (6S)-5,6,7,8-tetrahydrofolate + L-serine [RHEA:15481]
  Cofactors: pyridoxal 5'-phosphate
  Location: Cytoplasm
  Evidence for the pathway: by sequence model
